Text mining of the figure suggests these Homo sapiens genes: CGA, 107966124, SP1
Text mining of the figure suggests these Mus musculus genes: Cga, gp, 107966128, Sp1

Caption: Schematic of serpinin/pGlu-serpinin formation, its signaling pathway and PN-1-dependent biogenesis of secretory granules in (neuro)endocrine cells. CgA is proteolytically cleaved to form serpinin which is secreted in an activity-dependent manner. Secreted serpinin/pGlu-serpinin binds to a cognate receptor and induces cAMP elevation followed by PKA activation. Then, Sp1, a transcriptional factor translocates into the nucleus to up-regulate PN-1 transcription. The increase in PN-1 protein stabilizes the secretory granule proteins at the Golgi apparatus to increase their levels which then promotes biogenesis of dense core granules (DCG).
Paper: Serpinins: Role in Granule Biogenesis, Inhibition of Cell Death and Cardiac Function. Y.P. Loh, et al. Curr Med Chem. ;19(24):4086-4092. PMC4826038, F3
Pathway figure: Serpinin/pGlu-serpinin formation, its signaling pathway and PN-1-dependent biogenesis of secretory granules in (neuro)endocrine cells
